SNF1 (SGD:S000002885)
Organism: Saccharomyces cerevisiae S288C
Type: Gene Ontology causal activity model

Annotated activities:
- SNF1 has AMP-activated protein kinase activity [mutant phenotype: PMID 11486005, PMID 2557546, PMID 7913470]
- SNF1 has AMP-activated protein kinase activity; input KCS1; part of negative regulation of inositol phosphate biosynthetic process (part of positive regulation of pseudohyphal growth) [direct assay, mutant phenotype: PMID 38224949]
- SNF1 has guanyl-nucleotide exchange factor activity; input ARF3; part of cellular response to glucose starvation [direct assay: PMID 26198097]
- SNF1 acts in positive regulation of pseudohyphal growth [genetic interaction, mutant phenotype: PMID 12024013]
- SNF1 acts in response to unfolded protein [mutant phenotype: PMID 25730376]
- SNF1 acts in establishment of mitotic spindle orientation (happens during mitotic metaphase) [genetic interaction, mutant phenotype: PMID 29643469]
- SNF1 acts in host-mediated activation of viral genome replication [direct assay, genetic interaction: PMID 42030118]
- SNF1 acts in positive regulation of filamentous growth of a population of unicellular organisms in response to starvation [mutant phenotype: PMID 22904036]
- SNF1 acts in invasive growth in response to glucose limitation [mutant phenotype: PMID 11095711, PMID 12556493]
- SNF1 acts in negative regulation of translation [genetic interaction, mutant phenotype: PMID 18955495]
- SNF1 acts in positive regulation of macroautophagy [mutant phenotype: PMID 11486014]
- SNF1 acts in single-species surface biofilm formation [mutant phenotype: PMID 12024013]
- SNF1 acts in fungal-type cell wall assembly (part of cellular response to stress) [mutant phenotype: PMID 24486034]
- SNF1 acts in response to endoplasmic reticulum stress [mutant phenotype: PMID 32005698]
- SNF1 acts in positive regulation of gluconeogenesis [mutant phenotype: PMID 8628258, PMID 8710504, PMID 9111319]
- SNF1 has protein kinase activity [high throughput direct assay: PMID 16319894]
- SNF1 has protein serine/threonine kinase activity; input SNF1 [direct assay: PMID 2557546]
- SNF1 has protein serine/threonine kinase activity; part of cellular response to glucose starvation [direct assay: PMID 7913470]
- SNF1 has protein serine/threonine kinase activity; input MIG1; part of cellular response to glucose starvation [direct assay: PMID 11486005]
- SNF1 has protein serine/threonine kinase activity; input MIG1 [direct assay, mutant phenotype: PMID 27524664]
Other statements:
- SNF1 (located in cellular bud neck septin ring) [direct assay: PMID 29643469]
- SNF1 (located in cytoplasm) [direct assay: PMID 17237508]
- SNF1 (located in mitochondrion) [high throughput direct assay: PMID 14576278]
- SNF1 (located in mitochondrion) [high throughput direct assay: PMID 16823961]
- SNF1 (located in nuclear envelope lumen) [direct assay: PMID 17237508]
- SNF1 (located in nucleus) [direct assay: PMID 17237508]
- SNF1 (located in vacuolar membrane) [direct assay: PMID 14966266]
- SNF1 (part of nucleotide-activated protein kinase complex) [direct assay: PMID 12393914]
- SNF1 (part of nucleotide-activated protein kinase complex) [direct assay: PMID 2481228]
- SNF1 (part of nucleotide-activated protein kinase complex) [physical interaction: PMID 2481228]
- SNF1 (part of nucleotide-activated protein kinase complex) [physical interaction: PMID 9121458]